Organism: Homo sapiens
Source: MitoCarta3.0 (Rath et al. 2021, PMID:33174596)

Members (8):
- ABCA9 (ATP binding cassette subfamily A member 9): (membrane)
- ABCB8 (ATP binding cassette subfamily B member 8): (inner membrane)
- ABCD1 (ATP binding cassette subfamily D member 1): (membrane)
- ABCD3 (ATP binding cassette subfamily D member 3): (membrane)
- ABCB6 (ATP binding cassette subfamily B member 6 (LAN blood group)): (outer membrane)
- ABCD2 (ATP binding cassette subfamily D member 2): (membrane)
- ABCB7 (ATP binding cassette subfamily B member 7): (inner membrane)
- ABCB10 (ATP binding cassette subfamily B member 10): (inner membrane)

Mitochondrial pathway: ABC transporters
Parent terms: is a Small molecule transport
